MNXR186608: reaction in the MetaNetX namespace

Reaction: (7Z,10Z)-hexadecadienoate-sn2-monogalactosyldiacylglycerol (MNXM147640) + 2 Reduced-ferredoxins (MNXM681091) + O2 (MNXM735438) = (7Z,10Z,13Z)-sn2-monogalactosyldiacylglycerol (MNXM148566) + 2 Oxidized-ferredoxins (MNXM588581) + 2 H2O (WATER)
Not balanced or not checked.
Compounds:
- (7Z,10Z)-hexadecadienoate-sn2-monogalactosyldiacylglycerol (MNXM147640; metacycM:CPD-17297), C26H43O10*, charge 0, SMILES [*]C(=O)OC[C@H](CO[C@@H]1O[C@H](CO)[C@H](O)[C@H](O)[C@H]1O)OC(=O)CCCCC/C=C\C/C=C\CCCCC
- Reduced-ferredoxins (MNXM681091; seedM:cpd28082), Fe2S2*8, charge 5, SMILES [*][*][Fe+2]1([*][*])S[Fe+3]([*][*])([*][*])S1
- O2 (MNXM735438; chebi:15379), O2, charge 0, SMILES O=O
- (7Z,10Z,13Z)-sn2-monogalactosyldiacylglycerol (MNXM148566; metacycM:CPD-17298), C26H41O10*, charge 0, SMILES [*]C(=O)OC[C@H](CO[C@@H]1O[C@H](CO)[C@H](O)[C@H](O)[C@H]1O)OC(=O)CCCCC/C=C\C/C=C\C/C=C\CC
- Oxidized-ferredoxins (MNXM588581; seedM:cpd27757), Fe2S2*8, charge 6, SMILES [*][*][Fe+3]1([*][*])S[Fe+3]([*][*])([*][*])S1
- H2O (WATER; mnx:WATER), H2O, charge 0, SMILES [H]O[H]

The same reaction in each source database:
- ModelSEED rxn45963: O2 + 2 H+ + 2 Reduced-ferredoxins + CPD-17297 = 2 H2O + 2 Oxidized-ferredoxins + CPD-17298
